NsrR regulon
Shewanella baltica OS155, RegPrecise 3

Biological process: Nitrosative stress response
Effector: Nitric oxide
Regulator family: Rrf2
Regulator locus tag: Sbal_4336
Regulog: NsrR - Shewanellaceae
Regulator type: Transcription factor
Regulation mode: repressor
Size: 5 genes in 4 operons
Method: comparative genomics reconstruction; positions are relative to the first gene's start codon

Regulated operons:
- hmp. Site: ACATTCATAATATTTACACGT at -33 (score 5.3). Genes: hmp (Sbal_1014): Flavohemoprotein (Hemoglobin-like protein) (Flavohemoglobin) (Nitric oxide dioxygenase) (EC 1.14.12.17).
- nnrS. Site: ACATTCATTTTAATTGCAGCT at -63 (score 5.3). Genes: nnrS (Sbal_1680): NnrS protein involved in response to NO.
- hcp-hcr. Site: ACATGTAAAAATAAAGCATGA at -42 (score 5.2). Genes: hcp (Sbal_1216): Hydroxylamine reductase (EC 1.7.-.-); hcr (Sbal_1217): NADH oxidoreductase hcr (EC 1.-.-.-).
- dnrN. Site: AGATGCAAATAATATGAATGT at -48 (score 5.7). Genes: dnrN (Sbal_3989): Nitric oxide-dependent regulator DnrN or NorA.
